NF-kB signaling ( IL-1 signaling pathway (through NF-kappaB) )

Organism: Homo sapiens
Source: INOH (Pathway Commons 12) P125; GO: canonical NF-kappaB signal transduction (GO:0007249)

PMID: 12464174, 12217523, 12620219

Steps in order:

(1) Phosphorylation reaction
IKK-beta + IKK-alpha => IKK-beta_p {phosphorylated} + IKK-alpha_p {phosphorylated}
Compartment: cytosol
Enzyme or catalyst: TAK1_p_act {phosphorylated}
Where:
  IKK-beta: any of IKBKB
  IKK-alpha: any of CHUK
  IKK-beta_p: any of IKBKB
  IKK-alpha_p: any of CHUK
  TAK1_p_act: family of Homo sapiens MAP3K7; Caenorhabditis elegans mom-4
PMID: 12464174, 12217523, 12620219
Next: step 2

(2) Phosphorylation reaction
IkB => IkB_p {phosphorylated}
Compartment: cytosol
Enzyme or catalyst: IKK complex (IKK-alpha:IKK-beta:IKK-gamma) {form 2}, I-kappaB phosphorylation
Where:
  IkB: any of NFKBIA, NFKBIB, NFKBIE
  IkB_p: any of NFKBIA, NFKBIB, NFKBIE
  IKK complex (IKK-alpha:IKK-beta:IKK-gamma) {form 2} = complex of IKK-gamma/NEMO, IKK-alpha_p {phosphorylated}, IKK-beta_p {phosphorylated}
  IKK-gamma/NEMO: any of IKBKG
PMID: 12217523, 12620219, 12464174
Next: step 3

(3) Ubiquitination reaction
IkB_p {phosphorylated} => IkB_p_ub {ubiquitinated, phosphorylated}
Compartment: cytosol
Enzyme or catalyst: SCF ubiquitin ligase complex {form 2}
Where:
  IkB_p_ub: any of NFKBIA, NFKBIB, NFKBIE
  SCF ubiquitin ligase complex {form 2} = complex of Cul1, Rbx1, Skp1, beta-TrCP
  Cul1: family of Homo sapiens CUL1; Drosophila melanogaster Cul1
  Rbx1: family of Drosophila melanogaster Roc1a
  Skp1: family of Homo sapiens SKP1; Drosophila melanogaster SkpA
  beta-TrCP: family of Homo sapiens BTRC; Drosophila melanogaster slmb
PMID: 12217523, 12620219, 12464174
Next: step 4

(4) Proteasome degradation
NFkB:IkB complex {form 1} => NFkB (p65:p50)
Compartment: cytosol
Enzyme or catalyst: 26S proteasome
Where:
  NFkB:IkB complex {form 1} = complex of NFkB (p65:p50), IkB_p_ub {ubiquitinated, phosphorylated}
  NFkB (p65:p50) = complex of p50, p65
  p50: any of NFKB1
  p65: any of RELA
PMID: 12217523, 12620219, 12464174
Next: step 5

(5) Translocation
NFkB (p65:p50) [cytosol] => NFkB (p65:p50) [nucleus]
Regulated by: nuclear pore complex [nuclear membrane]
PMID: 12217523, 12620219, 12464174

Participating genes (12): BTRC, CHUK, CUL1, IKBKB, IKBKG, MAP3K7, NFKB1, NFKBIA, NFKBIB, NFKBIE, RELA, SKP1
Caenorhabditis elegans genes: mom-4
Drosophila melanogaster genes: Cul1, Roc1a, SkpA, slmb